Caption: G0-to-G1 transition presents a window of opportunity for HIV-1 infection. G0-to-G1 transition: Macrophages in the G0 state express the negative cell cycle regulator p21(Waf1/Cip1). In this state, CDK1 levels are low and SAMHD1 is activated/dephosphorylated, thus decreasing dNTP levels. Macrophages in this state are highly refractory to HIV-1 infection. The activation of the MEK/ERK signalling pathway triggers monocyte-derived macrophage (MDM) entry to a G1 state where p21 is downregulated and CDK1 is expressed and inactivates SAMHD1 by phosphorylation. The dNTP levels are increasing, and the macrophages are permissive to HIV-1 infection. G1-to-G0 transition: When MDM in G1 state are exposed to danger signals (e.g., DNA damage, HDACi and immune stimuli), they can revert back to the G0 state. This is accompanied by an increase in p21 levels, CDK1 downregulation and SAMHD1 dephosphorylation/activation, leading to the blocking of HIV-1 infection.
Paper: Cell Cycle Regulation in Macrophages and Susceptibility to HIV-1. Isabella A. T. M. Ferreira, et al. Viruses. 2020 Aug;12(8):839. PMC7472357, F1
Pathway figure: G0-to-G1 transition presents a window of opportunity for HIV-1 infection
